A human disease entry

## Genes
  F11 (coagulation factor XI)

## Pathways
  Complement and coagulation cascades (hsa04610)

## Networks
  Coagulation cascade (nt06514)

This disease is Factor XI deficiency.
KEGG disease H00938
Also called: Plasma thromboplastin antecedent deficiency; Rosenthal syndrome
Category: Hematologic disease

Factor XI (FXI) deficiency is an injury-related bleeding disorder common in Ashkenazi Jews and rare worldwide. FXI deficiency is characterized by infrequent spontaneous bleeding, but increased risk of hemorrhagic complications especially after trauma or surgery. More than 180 mutations in the FXI gene have been reported in patients with FXI deficiency.

## Classification
  Human diseases in ICD-11 classification > 03 Diseases of the blood or blood-forming organs > Coagulation defects, purpura or other haemorrhagic or related conditions > Coagulation defects > Congenital or constitutional haemorrhagic condition > 3B13  Haemophilia C
  Pathway-based classification of diseases > Immune system > nt06514  Coagulation cascade

## Cross-references
  ICD-11: 3B13
  MeSH: D005173
  OMIM: 612416

## References
  Seligsohn U. Factor XI deficiency in humans. J Thromb Haemost 7 Suppl 1:84-7 (2009) doi:10.1111/j.1538-7836.2009.03395.x
  Duga S and Salomon O. Factor XI Deficiency. Semin Thromb Hemost 35:416-25 (2009) doi:10.1055/s-0029-1225764
  Franchini M et al. The use of desmopressin in congenital factor XI deficiency: a systematic review. Ann Hematol 88:931-5 (2009) doi:10.1007/s00277-009-0792-9
